dXDP
KEGG compound C01347

## Properties
- Formula: C10H14N4O11P2
- Exact mass: 428.0134
- Mol weight: 428.1859

## Cross-references
- PubChem: 4552
- ChEBI: 10534
- NIKKAJI: J2.732.434G
